3-Oxododecanoyl-CoA (cpd03117) in ModelSEED biochemistry

formula C33H52N7O18P3S, charge -4, mass 960.0; SMILES CCCCCCCCCC(=O)CC(=O)SCCNC(=O)CCNC(=O)[C@H](O)C(C)(C)COP(=O)([O-])OP(=O)([O-])OC[C@H]1O[C@@H](n2cnc3c(N)ncnc32)[C@H](O)[C@@H]1OP(=O)([O-])[O-]; InChIKey HQANBZHVWIDNQZ-GMHMEAMDSA-J

Synonyms: 3'-phosphonatoadenosine 5'-{3-[(3R)-3-hydroxy-2,2-dimethyl-4-oxo-4-{[3-oxo-3-({2-[(3-oxododecanoyl)sulfanyl]ethyl}amino)propyl]amino}butyl] diphosphate}; 3-ketododecanoyl-CoA; 3-oxododecanoyl-CoA(4-); 3-oxolauroyl-CoA

KEGG C05263; MetaCyc CPD0-2105; ChEBI 62615; BiGG 3oddcoa

Formed in:
- NAD + (S)-3-Hydroxydodecanoyl-CoA <=> NADH + H+ + 3-Oxododecanoyl-CoA (rxn03242, EC 1.1.1.211, 1.1.1.35)
- Acetyl-CoA + Decanoyl-CoA <=> CoA + 3-Oxododecanoyl-CoA (rxn03243, EC 2.3.1.16)
- 3-Oxododecanoyl-CoA [inside] <=> 3-Oxododecanoyl-CoA [outside] (rxn33727)
- NADP + (3R)-3-hydroxydodecanoyl-CoA <=> NADPH + H+ + 3-Oxododecanoyl-CoA (rxn52165)
Consumed in:
- NADPH + H+ + 3-Oxododecanoyl-CoA <=> NADP + (R)-3-Hydroxydodecanoyl-CoA (rxn12768, EC 1.1.1.36)
- H2O + 3-Oxododecanoyl-CoA => CoA + H+ + 3-Oxododecanoate (rxn55815)